Adgrb1 (MGI:MGI:1933736)
GO-CAM causal activity model. Organism: Mus musculus.

Annotated activities:
- Adgrb1 acts causally upstream of or within negative regulation of angiogenesis [sequence orthology: PMID 11245925]
- Adgrb1 has protein binding; input Phyhip [physical interaction: PMID 11245925]